Organism: Homo sapiens
Source: HPMR, functional category of intercellular communication
Parent category: receptor

Members (35):
- CNTFR, CRLF1, CSF1R, CSF2RA, CSF3R, EPOR, IL11RA, IL12RB1, IL12RB2, IL13RA1, IL13RA2, IL15RA, IL18R1, IL18RAP, IL1R1, IL1R2, IL1RAPL1, IL1RAPL2, IL1RL1, IL21R, IL23R, IL2RA, IL2RB, IL2RG, IL31RA, IL3RA, IL4R, IL6R, IL6ST, IL7R, IL9R, LEPR, LIFR, OSMR, PRLR

Category: cytokine type 1